2-oxoglutarate + [dihydrolipoyllysine-residue succinyltransferase] lipoyllysine = [dihydrolipoyllysine-residue succinyltransferase] S-succinyldihydrolipoyllysine + CO2 ( Citrate cycle )
Source: INOH, through Pathway Commons. Organism: Homo sapiens.
Genes (1): OGDH
Small molecules (5): 2-Oxo-glutaric acid; 3-carboxy-1-hydroxypropylthiamine diphosphate; S(8)-succinyldihydrolipoamide; lipoamide; thiamine(1+) diphosphate
Pathway Commons derived these pairs by rule from the database's reactions. Any PMIDs belong to those reactions, and may not test the pair. Where INOH names a whole class, such as kinases, every member is listed, tested or not.

Binary relations derived from the pathway's reactions:
Each of 2-Oxo-glutaric acid, 3-carboxy-1-hydroxypropylthiamine diphosphate, lipoamide, thiamine(1+) diphosphate is consumed under control of OGDH.
Each of 2-Oxo-glutaric acid, thiamine(1+) diphosphate is used to produce 3-carboxy-1-hydroxypropylthiamine diphosphate.
Each of 3-carboxy-1-hydroxypropylthiamine diphosphate, lipoamide is used to produce S(8)-succinyldihydrolipoamide [PMID 10676873]; thiamine(1+) diphosphate.
OGDH controls production of 3-carboxy-1-hydroxypropylthiamine diphosphate, S(8)-succinyldihydrolipoamide, thiamine(1+) diphosphate.
2-Oxo-glutaric acid reacts with thiamine(1+) diphosphate.
3-carboxy-1-hydroxypropylthiamine diphosphate reacts with lipoamide [PMID 10676873].